Automatic matches of the figure's words to Homo sapiens gene names (unchecked): NLRP3, GSDMD, PDK1, RHO, MLKL, GSDME

Caption: (A). Salmonella virulence island 1-related proteins and macrophage pyroptosis. AvrA regulates RAW264.7 macrophage apoptosis through the JNK signaling pathway. PrgH can activates the NLRP3 inflammasome and caspase-1 in chickens. SopE activates caspase-1 in RAW264.7 cells through Rho-GTPase. (B). Salmonella virulence island 1 related proteins induce pyroptosis in intestinal epithelial cells (IECs). SopB inhibits Caco-2 cells pyroptosis by inhibiting the AKT signaling pathway. SipB can activate caspase-4 inducing IECs pyroptosis. SopF induces pyroptosis, apoptosis and necroptosis (PANotosis) in Caco-2 cells by inhibiting PDK1-RSK signaling pathway
Paper: Pyroptosis regulation by Salmonella effectors. Yuan Meng, et al. Front Immunol. 2024;15(NA). PMC11538000, F1
Pathway figure: Pyroptosis regulation by Salmonella effectors
